A KEGG ortholog group

[Reactions catalysed]
* Naphthalene + NADPH + Oxygen + H+ <=> (1R,2S)-Naphthalene 1,2-oxide + NADP+ + H2O (R07000)
* Arachidonate + Oxygen + NADPH + H+ <=> 14,15-EET + NADP+ + H2O (R07048)
* Arachidonate + Oxygen + NADPH + H+ <=> 11,12-EET + NADP+ + H2O (R07050)
* Arachidonate + Oxygen + NADPH + H+ <=> 8,9-EET + NADP+ + H2O (R07051)
* Arachidonate + Oxygen + NADPH + H+ <=> 5,6-EET + NADP+ + H2O (R07052)
* Cyclophosphamide + NADPH + H+ + Oxygen <=> 4-Hydroxycyclophosphamide + NADP+ + H2O (R08275)
* Ifosfamide + NADPH + H+ + Oxygen <=> 4-Hydroxyifosfamide + NADP+ + H2O (R08285)
* Ifosfamide <=> Dechloroethylcyclophosphamide + Chloroacetaldehyde (R08286)
* Ifosfamide <=> 2-Dechloroethylifosfamide + Chloroacetaldehyde (R08287)
* Carbamazepine + NADPH + H+ + Oxygen <=> 3-Hydroxycarbamazepine + NADP+ + H2O (R08313)
* Valproic acid <=> 2-n-Propyl-4-pentenoic acid (R08324)
* Valproic acid + NADPH + H+ + Oxygen <=> 4-Hydroxyvalproic acid + NADP+ + H2O (R08325)
* Valproic acid + NADPH + H+ + Oxygen <=> 5-Hydroxyvalproic acid + NADP+ + H2O (R08326)
* Retinoate + [Reduced NADPH---hemoprotein reductase] + Oxygen <=> all-trans-18-Hydroxyretinoic acid + [Oxidized NADPH---hemoprotein reductase] + H2O (R08390)
* Retinoate + NADPH + H+ + Oxygen <=> all-trans-5,6-Epoxyretinoic acid + NADP+ + H2O (R08391)
* Retinoate + [Reduced NADPH---hemoprotein reductase] + Oxygen <=> all-trans-4-Hydroxyretinoic acid + [Oxidized NADPH---hemoprotein reductase] + H2O (R08392)
* 7,12-Dimethylbenz[a]anthracene + Oxygen + NADPH + H+ <=> 7-Hydroxymethyl-12-methylbenz[a]anthracene + H2O + NADP+ (R09441)

[Pathways]
* Arachidonic acid metabolism (map00590)
* Retinol metabolism (map00830)
* Metabolism of xenobiotics by cytochrome P450 (map00980)
* Drug metabolism - cytochrome P450 (map00982)
* Metabolic pathways (map01100)
* Chemical carcinogenesis - receptor activation (map05207)
* Lipid and atherosclerosis (map05417)

[Functional classification]
* KEGG Orthology (KO) > Brite Hierarchies > Protein families: metabolism > Cytochrome P450
* Cytochrome P450 > Cytochrome P450, animal type > CYP2 family

This ortholog is cytochrome P450 family 2 subfamily B6.
KEGG ortholog K17709
Symbol: CYP2B6
EC: 1.14.14.-

[Genes in model organisms]
* Homo sapiens (human): CYP2B6

[References]
* Yamano S et al. cDNA cloning and sequence and cDNA-directed expression of human P450 IIB1: identification of a normal and two variant cDNAs derived from the CYP2B locus on chromosome 19 and differential expression of the IIB mRNAs in human liver. Biochemistry 28:7340-8 (1989) PMID:2573390
